Dnajc10: innate immunity interactions
Curated in InnateDB. Organism: Mus musculus.

- Complex of 291 interactors (physical association; G3bp1 rna, Mug1 rna, Sepsecs rna, Kif24 rna, Rtn3 rna, Tmem210 rna, Bpifb5 rna, Bcas1 rna, Mamld1 rna, 4933411K16Rik rna, Mfge8 rna, Tead3 rna, Cope rna, P4htm rna, Dnttip1 rna, Rab11fip2 rna, Dnajc10 rna, Src rna, Fbxo28 rna, Fstl4 rna, Mrpl15 rna, Zc3h10 rna, Mob3b rna, Mt4 rna, Bdkrb1 rna, Hmox1 rna, 6030452D12Rik rna, Ubr3 rna, Ikbke rna, Ctnna1 rna, Dcaf7 rna, Kndc1 rna, Camk1g rna, Dcaf5 rna, Hira rna, Ranbp2 rna, Kpnb1 rna, Mink1 rna, BC025446 rna, 1700019G17Rik rna, Ddx17 rna, Taar9 rna, Pgf rna, Mapk8ip2 rna, Rps2 rna, Slc25a4 rna, Chid1 rna, Slc25a1 rna, Pycrl rna, Tmprss3 rna, Gm6460 rna, Draxin rna, Tnxb rna, Fus rna, Rangap1 rna, Stk17b rna, Gtpbp6 rna, Fgfr4 rna, Miox rna, 2310061C15Rik rna, Tnrc6c rna, Nlrc5 rna, Epn1 rna, Dlst rna, Neu1 rna, Asb13 rna, Rere rna, Luc7l2 rna, Srsf1 rna, Ccnc rna, Ebf4 rna, Chd4 rna, Mknk2 rna, Hadh rna, Scarf2 rna, 2310036O22Rik rna, Acsf2 rna, Cxcr4 rna, Ddi2 rna, Mtch2 rna, Zfp692 rna, Ifngr2 rna, March6 rna, Rundc3a rna, Snhg3 rna, Kpna2 rna, Sox15 rna, BC005537 rna, Hdac10 rna, Pcsk7 rna, Npm3 rna, Pfkl rna, Gabarap rna, Serpina10 rna, Ddx51 rna, Sdk2 rna, Csnk1g2 rna, Pi4ka rna, Rnf115 rna, Sumo3 rna, Gnpat rna, Masp2 rna, Tbrg4 rna, Vamp2 rna, Sdf2l1 rna, Alg9 rna, Cth rna, Parvg rna, Tssk5 rna, Sh3rf1 rna, Zranb2 rna, Sec24c rna, Recql5 rna, Psmd6 rna, Parl rna, Rsl24d1 rna, Rnf5 rna, Mdn1 rna, Rab4b rna, Rexo1 rna, Thumpd3 rna, Atp13a2 rna, Pou2af1 rna, Timm23 rna, Chd3 rna, Tmbim6 rna, Ifrd2 rna, Srsf5 rna, Gnas rna, Smg5 rna, Hnrnpab rna, Mal rna, Pex19 rna, Srpr rna, Rnf4 rna, Olfr1163 rna, Traf2 rna, Bap1 rna, Aspa rna, Shisa5 rna, Acaca rna, Ddx50 rna, Olfr684 rna, Rbx1 rna, Coq6 rna, Dtnb rna, Eif4g1 rna, Morc2a rna, Opn5 rna, Anapc2 rna, Lrrc33 rna, Rabggtb rna, Pdia6 rna, Tcf3 rna, Glt8d1 rna, Wdr61 rna, Inhbb rna, Adnp2 rna, Ilf3 rna, Ubp1 rna, Ranbp3 rna, R3hdm1 rna, Mcm7 rna, Xrn2 rna, Hiat1 rna, Mcm4 rna, Pa2g4 rna, P2rx4 rna, Dand5 rna, Slc29a1 rna, Elovl1 rna, Ccna2 rna, Rbm38 rna, Dtymk rna, Appbp2 rna, ORF61 rna, Mef2d rna, Mkrn1 rna, Tkt rna, Ddx49 rna, Dgkz rna, Amy1 rna, Nat10 rna, Ankzf1 rna, Cabin1 rna, Ptp4a2 rna, Lactb2 rna, Pml rna, Imp3 rna, Polr2d rna, Bst2 rna, Emd rna, 2010204K13Rik rna, D4Wsu53e rna, Lrrc71 rna, Rcl1 rna, Arhgap23 rna, Ahcy rna, Bhlhe40 rna, Cyb5r1 rna, Bag3 rna, Ivns1abp rna, Lphn1 rna, Ak2 rna, Spcs3 rna, Tug1 rna, Nedd8 rna, B4galt1 rna, Pitpnm2 rna, 2410001C21Rik rna, Actc1 rna, Rasal1 rna, Rnf123 rna, TDPOZ1 rna, 1300001I01Rik rna, Xrcc6bp1 rna, Rer1 rna, Cyb5b rna, Pcnp rna, Stmn1 rna, Nup62 rna, Gna11 rna, Ncapd2 rna, Dpp7 rna, Vipas39 rna, Arfgap1 rna, Cd72 rna, Mll2 rna, Klhdc2 rna, Mll3 rna, Rmnd1 rna, 2810008D09Rik rna, Wdr77 rna, Slc35c2 rna, Tlk2 rna, Pdcd6 rna, Irf3 rna, Rgl2 rna, Rrnad1 rna, Clk1 rna, BC005624 rna, Zcchc17 rna, Fermt3 rna, Dync1li1 rna, Ing4 rna, Ace rna, Mettl22 rna, Tef rna, Dnaja3 rna, Pafah1b3 rna, Pdcd11 rna, Atp2a1 rna, Sall1 rna, Ctsa rna, Atg4d rna, Rbm6 rna, Slc25a12 rna, Psmb7 rna, Dctn2 rna, Ino80 rna, Chtop rna, Fbxl3 rna, Bmi1 rna, Csnk1d rna, Arl1 rna, Clcn4-2 rna, Tuba3a rna, Oxct1 rna, Trim25 rna, Tbc1d23 rna, Pnp rna, Mbtd1 rna, Trim11 rna, Akt3 rna, Kif1c rna, Prpsap1 rna, Smap2 rna, Larp1 rna, Olfr456 rna, Supt4h1 rna, Spata2 rna, Uhrf1bp1l rna, Sae1 rna). rna immunoprecipitation, B cell, spleen, PMID 23553835
- Eed interacts with Dnajc10 (physical association). coimmunoprecipitation, stem cell, embryo, PMID 24457600; affinity chromatography technology, PMID 24457600